# Succinyl-CoA ATP variant
Type: complex
Organism: Homo sapiens
Identifier: SIGNOR-C398
Members: SUCLG1, SUCLA2

Targets:
1. Succinyl-CoA ATP variant (complex) up-regulates the quantity of succinate(2-) (small molecule) by chemical modification. PMID 27487822
2. Succinyl-CoA ATP variant (complex) down-regulates the quantity of succinyl-CoA(5-) (small molecule) by chemical modification. PMID 27487822